Bag5 (MGI:MGI:1917619)
GO-CAM causal activity model. Organism: Mus musculus.

Annotated activities:
- Bag5 has protein binding; input Lrrk2 [physical interaction: PMID 24510904]